# platelet-derived growth factor subunit A
KEGG ortholog K04359
Symbol: PDGFA

Pathways
- EGFR tyrosine kinase inhibitor resistance (map01521)
- MAPK signaling pathway (map04010)
- Ras signaling pathway (map04014)
- Rap1 signaling pathway (map04015)
- Calcium signaling pathway (map04020)
- Phospholipase D signaling pathway (map04072)
- PI3K-Akt signaling pathway (map04151)
- Focal adhesion (map04510)
- Integrin signaling (map04518)
- Gap junction (map04540)
- JAK-STAT signaling pathway (map04630)
- Regulation of actin cytoskeleton (map04810)
- Pathways in cancer (map05200)
- Transcriptional misregulation in cancer (map05202)
- MicroRNAs in cancer (map05206)
- Glioma (map05214)
- Prostate cancer (map05215)
- Melanoma (map05218)
- Choline metabolism in cancer (map05231)
- Fluid shear stress and atherosclerosis (map05418)

Diseases
- Malignant pleural mesothelioma (H00015)
- Glioma (H00042)

Functional classification
- KEGG Orthology (KO) > Brite Hierarchies > Protein families: signaling and cellular processes > Cytokines and neuropeptides
- KEGG Orthology (KO) > Brite Hierarchies > Protein families: signaling and cellular processes > Glycosaminoglycan binding proteins
- Cytokines and neuropeptides > Cytokines > Growth factors (RTK binding)
- Glycosaminoglycan binding proteins > Heparan sulfate / Heparin > Growth factors/receptors

Genes in model organisms
- Homo sapiens (human): PDGFA, PDGFB
- Mus musculus (house mouse): Pdgfa, Pdgfb
- Rattus norvegicus (rat): Pdgfa
- Danio rerio (zebrafish): 137487188, pdgfaa, pdgfab, pdgfbb

Cross-references
- GO: 0005161

References
- Bonthron DT et al. Platelet-derived growth factor A chain: gene structure, chromosomal location, and basis for alternative mRNA splicing. Proc Natl Acad Sci U S A 85:1492-6 (1988) PMID:3422746
